LRP4-AS1 (Homo sapiens): relations recorded in Comparative Toxicogenomics Database

LRP4-AS1 is affected by Aflatoxin B2 alpha [PMID 30157460]; acrylamide [PMID 32763439]; bisphenol A [PMID 31715268]; propofol [PMID 35238236].